conotoxin GIII
Rattus norvegicus, Comparative Toxicogenomics Database, MeSH C046101

Conotoxin GIII results in decreased activity of protein:
- Scn4a (PMID 26817840)

Interactions in context:
- mu-conotoxin PIIIA inhibits the reaction [conotoxin GIII results in decreased activity of SCN4A protein] (PMID 26817840)
